Pathway figure: DMBQ-CARD1-GRXC1 signaling pathway
Paper: Holding all the CARDs: Quinone-induced oxidation and phosphorylation of GRXC1 impacts root growth. Anna Moseler, et al. Plant Physiol. 2025 Oct;199(2). PMC12559887, F1

Caption: The DMBQ-CARD1-GRXC1 signaling pathway. The quinone DMBQ is perceived by the leucine-rich repeat receptor-like kinase CARD1 resulting in cysteine modifications in the ectodomain. The cysteine modification results in phosphorylation of GRXC1 and subsequent oxidation of the active site cysteine. GRXC1 in its reduced form is able to form a dimer coordinating an FeS cluster. Because the cluster is ligated by the catalytic cysteines the cluster-bridged dimer is enzymatically inactive (Riondet et al. 2012). Upon oxidation, the FeS cluster is released resulting in monomerization and activation of GRXC1. Upon activation, GRXC1 could facilitate the regulation of specific protein targets necessary for root development (modified after Zhang et al. 2025). Cys, cysteine; LRR, leucine-rich repeat motif; ox, oxidized; P, phosphorylation; PM, plasma membrane; red, reduced; TMD, transmembrane domain
